Text mining of the figure suggests these Homo sapiens genes: LRP1, EGFR, GRB2, A2M, FYN

Caption: PrPC forms multivalent complexes at the plasma membrane with different protein partners, modulating signaling pathways associated with neuroprotective or neurotoxic outcomes. Top left: PrPC interacts with LRP1 and EGFR; the latter recruits the adaptor protein Grb2 and activates SFKs, leading to the activation of the ERK1/2 signaling pathway. The multivalency of these interactions may promote condensate formation through PS at the membrane. Bottom left: PrPC forms complexes with NMDAR and LRP1, with LRP1 also associating with α2M and tPA. This assembly is linked to SFK activation and downstream Trk and ERK1/2 signaling pathways, promoting neuroprotection and neuritogenesis, potentially involving PS. Top right: The interaction of PrPC with mGluR5 and AβO activates the Fyn kinase in a context associated with neurotoxicity. The co-chaperone STI1 can compete with AβOs, negatively modulating this pathway. The formation of this complex suggests the possibility of a phase transition with pathological consequences. Bottom right: PrPC interacts with GluR6/7 and PSD-95 at the postsynaptic density, preventing the overactivation of the JNK3 (c-Jun N-terminal kinase 3) pathway. In the absence of PrPC, enhanced interaction between PSD-95 and GluR6/7 promotes JNK3-mediated neurotoxicity. Sustained JNK3 activation may disrupt protein homeostasis at the synapse, potentially leading to PS dysregulation and the formation of solid-like protein aggregates. PS, phase separation; tPA, tissue plasminogen activator; α2M, α2-macroglobulin; STI1, stress-inducible phosphoprotein 1; JNK3, c-Jun N-terminal kinase 3
Paper: A phase separation hypothesis for the biological function of PrP: the role of multivalent interactions at the plasma membrane. Maria Heloisa Freire, et al. Biochem J. 2026 Feb;54(Pt 1). PMC12905493, F2
Pathway figure: Functional PS hypothesis of PrPC at the plasma membrane through multivalent interactions with protein ligands
